Compound: Fluoren-9-one
KEGG compound C06712
Also called: 9-Fluorenone

[Properties]
* Formula: C13H8O
* Exact mass: 180.0575
* Mol weight: 180.20

[Reactions]
* Fluoren-9-ol + NAD+ <=> Fluoren-9-one + NADH + H+ (R05349, EC 1.1.1.256)
* Fluoren-9-ol + NADP+ <=> Fluoren-9-one + NADPH + H+ (R05350, EC 1.1.1.256)
* Fluoren-9-one + Oxygen + 2 NADH <=> 3,4-Dihydroxy-3,4-dihydro-9-fluorenone + 2 NAD+ (R05435, EC 1.14.12.-)
* Fluoren-9-one + Oxygen + 2 NADPH <=> 3,4-Dihydroxy-3,4-dihydro-9-fluorenone + 2 NADP+ (R05436, EC 1.14.12.-)
* Fluoren-9-one + Oxygen + H+ + NADH <=> 1-Hydro-1,1a-dihydroxy-9-fluorenone + NAD+ (R07799, EC 1.14.12.-)

[Pathways]
* Polycyclic aromatic hydrocarbon degradation (map00624)
* Metabolic pathways (map01100)
* Microbial metabolism in diverse environments (map01120)

[Cross-references]
* CAS: 486-25-9
* PubChem: 8937
* NIKKAJI: J2.596H
